Possible Homo sapiens genes, matched automatically to the figure's text: ILF3, CD274, ICAM1

Caption: CircRNAs in immune responses. Exogenous circRNAs can activate the RIG-1 cellular immune response pathway to suppress viral replication. The immune factor NF90/NF110 can promote circRNA formation by stabilizing the intron complementary sequence. Under viral infection, NF90/NF110 is exported from the nucleus to the cytoplasm to inhibit virus replication. Meanwhile, circRNA expression in the nucleus is decreased. Thus, endogenous circRNAs can be used as “molecular indicators” of antiviral proteins to prompt antiviral immune responses. circRNAs can also function as “microRNA sponges” to increase expression of target proteins involved in antiviral responses or tumor immunity, such as PD-L1. mcircRasGEF1B can help to protect cells from bacterial infection by enhancing the stability of mature ICAM-1 mRNA. In addition, circRNAs can be involved in immune responses by interacting with proteins or their host genes.
Paper: Circular RNAs and Their Emerging Roles in Immune Regulation. Lan Yang, et al. Front Immunol. 2018;9:2977. PMC6305292, Figure 2
Pathway figure: CircRNAs in immune responses
